EC 1.14.11.52: validamycin A dioxygenase (BRENDA)
Reaction: validamycin A + 2-oxoglutarate + O2 = validamycin B + succinate + CO2
Class: Oxidoreductases > Acting on paired donors, with incorporation or reduction of molecular oxygen > With 2-oxoglutarate as one donor, and incorporation of one atom of oxygen into each donor
Synonyms: VldW
MetaCyc pathways: validamycin biosynthesis

Protein:
- vldW (Q15JG7); Streptomyces hygroscopicus subsp. limoneus [Almabruk 2012]

Natural substrates and products:
- validamycin A + 2-oxoglutarate + O2 -> validamycin B + succinate + CO2; Streptomyces hygroscopicus subsp. limoneus [Almabruk 2012]

Substrates and products:
- no products are observed when validamine, validamine 7-phosphate, or validoxylamine A 7'-phosphate are used as substrate; Streptomyces hygroscopicus subsp. limoneus [Almabruk 2012]
- validamycin A + 2-oxoglutarate + O2 -> validamycin B + succinate + CO2 (validamycin A i.e. (1R,2R,3S,4S,6R)-2,3-dihydroxy-6-(hydroxymethyl)-4-[[(1S,4R,5S,6S)-4,5,6-trihydroxy-3-(hydroxymethyl)cyclohex-2-en-1-yl]amino]cyclohexyl beta-D-glucopyranoside; product: validamycin B i.e. (1R,2R,3S,4S,5R,6S)-2,3,5-trihydroxy-6-(hydroxymethyl)-4-8[[(1S,4R,5S,6S)-4,5,6-trihydroxy-3-(hydroxymethyl)cyclohex-2-en-1-yl]amino]cyclohexyl beta-D-glucopyranoside); Streptomyces hygroscopicus subsp. limoneus [Almabruk 2012]
- validoxylamine A + 2-oxoglutarate + O2 -> ? (the enzyme is also able to convert validoxylamine A to its hydroxylated derivative, albeit much less efficiently than the conversion of validamycin A to validamycin B); Streptomyces hygroscopicus subsp. limoneus [Almabruk 2012]

Metals and ions:
- Fe2+ (required); Streptomyces hygroscopicus subsp. limoneus [Almabruk 2012]

Inhibitors (-):
- Ni2+ (atalytic activity is affected by Ni2+. A significant reduction of activity is observed when the protein is purified using Ni-NTA column. The activity can be restored by dialysis of the protein in a buffer solution containing 0.1 mM EDTA, followed by the addition of 0.2 mM of Fe2+ to the protein solution); Streptomyces hygroscopicus subsp. limoneus [Almabruk 2012]

KM:
- 0.019 mM for 2-oxoglutarate (pH 7.2, 30°C, obtained from Hanes-Woolf plot); Streptomyces hygroscopicus subsp. limoneus [Almabruk 2012]
- 0.303 mM for validamycin A (pH 7.2, 30°C, obtained from Hanes-Woolf plot); Streptomyces hygroscopicus subsp. limoneus [Almabruk 2012]

kcat:
- 0.97 s-1 for 2-oxoglutarate (pH 7.2, 30°C, obtained from Hanes-Woolf plot); Streptomyces hygroscopicus subsp. limoneus [Almabruk 2012]
- 0.97 s-1 for validamycin A (pH 7.2, 30°C, obtained from Hanes-Woolf plot); Streptomyces hygroscopicus subsp. limoneus [Almabruk 2012]

Subunits:
- x * 43400, recombinantly His6-tagged protein, SDS-PAGE; Streptomyces hygroscopicus subsp. limoneus [Almabruk 2012]

Molecular weight:
- 43400 Da (x * 43400, recombinantly His6-tagged protein, SDS-PAGE); Streptomyces hygroscopicus subsp. limoneus [Almabruk 2012]

pH optimum:
- 7.2 (the enzyme is most active in potassium phosphate buffer); Streptomyces hygroscopicus subsp. limoneus [Almabruk 2012]

pH range:
- 6.5-8 (pH 6.5: 65% of maximal activity, pH 8.0: about 70% of maximal activity); Streptomyces hygroscopicus subsp. limoneus [Almabruk 2012]

Cloning:
- inserted into an expression vector pRSET B to give pTMS005. The plasmid is then used to transform Escherichia coli BL21(DE3)pLysS; Streptomyces hygroscopicus subsp. limoneus [Almabruk 2012]

Names used:
- VldW; Streptomyces hygroscopicus subsp. limoneus [Almabruk 2012]

References:
[Almabruk 2012] Almabruk, K.H.; Asamizu, S.; Chang, A.; Varghese, S.G.; Mahmud, T. The alpha-ketoglutarate/Fe(II)-dependent dioxygenase VldW is responsible for the formation of validamycin B (2012), Chembiochem, 13, 2209-2211.